Organism: Saccharomyces cerevisiae S288C
Source: Saccharomyces Genome Database

Targets (29):
- GLK1 (YCL040W), glucokinase: microarray RNA expression level
- SPI1 (YER150W), Spi1p: microarray RNA expression level
- HSP12 (YFL014W), lipid-binding protein HSP12: microarray RNA expression level
- YFL067W, uncharacterized protein: microarray RNA expression level
- ZRT1 (YGL255W), high-affinity Zn(2+) transporter ZRT1: microarray RNA expression level
- MRP17 (YKL003C), mitochondrial 37S ribosomal protein bS6m MRP17: microarray RNA expression level
- MDM35 (YKL053C-A), Mdm35p: microarray RNA expression level
- FBA1 (YKL060C), fructose-bisphosphate aldolase FBA1: microarray RNA expression level
- CWP1 (YKL096W), Cwp1p: microarray RNA expression level
- NNR2 (YKL151C), NADHX dehydratase: microarray RNA expression level
- KTR2 (YKR061W), mannosyltransferase KTR2: microarray RNA expression level
- PXL1 (YKR090W), Pxl1p: microarray RNA expression level
- PTR2 (YKR093W), Ptr2p: microarray RNA expression level
- SHM2 (YLR058C), glycine hydroxymethyltransferase SHM2: microarray RNA expression level
- YLR297W, uncharacterized protein: microarray RNA expression level
- YRF1-4 (YLR466W), Y' element ATP-dependent helicase protein 1 copy 4: microarray RNA expression level
- TSL1 (YML100W), trehalose 6-phosphate synthase/phosphatase complex subunit: microarray RNA expression level
- GAD1 (YMR250W), glutamate decarboxylase GAD1: microarray RNA expression level
- POR1 (YNL055C), porin POR1: microarray RNA expression level
- YGP1 (YNL160W), Ygp1p: microarray RNA expression level
- YRF1-6 (YNL339C), Y' element ATP-dependent helicase protein 1 copy 6: microarray RNA expression level
- DDR2 (YOL052C-A), Ddr2p: microarray RNA expression level
- TIR2 (YOR010C), putative GPI-anchored mannoprotein: microarray RNA expression level
- TPO4 (YOR273C), Tpo4p: microarray RNA expression level
- MCH5 (YOR306C), riboflavin transporter: microarray RNA expression level
- FIT2 (YOR382W), Fit2p: microarray RNA expression level
- FIT3 (YOR383C), Fit3p: microarray RNA expression level
- CIP1 (YPL014W), Cip1p: microarray RNA expression level
- GRE1 (YPL223C), Gre1p: microarray RNA expression level

Regulator: SRB8
Regulator gene: YCR081W, Srb8p
